MNXR166361: 6-phospho-beta-galactosidase

Reaction: alpha-D-galactose 6-phosphate (MNXM1103987) + an alcohol = a 6-phospho-beta-D-galactoside (MNXM96334) + H2O (WATER)
Not balanced or not checked.
Compounds:
- alpha-D-galactose 6-phosphate (MNXM1103987; chebi:47944), C6H13O9P, charge 0, SMILES O=P(O)(O)OC[C@H]1O[C@H](O)[C@H](O)[C@@H](O)[C@H]1O
- an alcohol (named as in the source reaction)
- a 6-phospho-beta-D-galactoside (MNXM96334; chebi:58534), C6H10O9P*, charge -2, SMILES [*]O[C@@H]1O[C@H](COP(=O)([O-])[O-])[C@H](O)[C@H](O)[C@H]1O
- H2O (WATER; mnx:WATER), H2O, charge 0, SMILES [H]O[H]
EC numbers: 3.2.1.85 (6-phospho-beta-galactosidase)

The same reaction in each source database:
- Rhea 24568: a 6-phospho-beta-D-galactoside + H2O = D-galactose 6-phosphate + an alcohol
